Major signalling pathways associated with sarcopenia and peripheral arterial disease (PAD)
Sarcopenia and peripheral arterial disease: a systematic review. Mégane Pizzimenti, et al. J Cachexia Sarcopenia Muscle. 2020 Aug;11(4):866-886. PMC7432591, F2

Major signalling pathways associated with sarcopenia and peripheral arterial disease (PAD). In the context of PAD, ischemia/reperfusion (I/R) injury induces a decrease in mitochondrial biogenesis, dynamics, and mitophagic activities, resulting in reactive oxygen species (ROS) burst and consecutive oxidative stress. Additionally, elevated levels of IL6, TNF‐α, and CRP are responsible for the activation of the inflammatory pathway. Ultimately, I/R‐induced oxidative stress and inflammation enhance the activity of the atrophy‐related ubiquitin ligases MuRF‐1 and atrogin‐1 and the degradation of mitochondria and proteins. I/R is also associated with defective stimulation of the muscle synthesis PI3K/Akt/mTOR pathway, notably via lower activity of the IGF‐1 and RISK pathways. Moreover, alteration of the protective pathways RISK and SAFE lead to persistent mitochondrial permeability transition pore (mPTP) opening, reduction in mitochondrial calcium retention capacity, and aggravation of mitochondrial dysfunction. Further, during I/R, myostatin overexpression results in enhanced activity of the muscle degradation pathway TGFβ.

Text mining of the figure suggests these Homo sapiens genes: IGF1, CRP, STAT3, MTOR
